Ligand: 6-trans-Leukotriene B4
Organism: Homo sapiens

Receptors in cell-cell communication lists:
LTB4R (Leukotriene B4 receptor 1): listed by MEBOCOST, MetaLinksDB; metabolite receptor; metabolite binding; score 468
GPR17 (Uracil nucleotide/cysteinyl leukotriene receptor): listed by MEBOCOST; metabolite receptor
LTB4R2 (Leukotriene B4 receptor 2): listed by MEBOCOST; metabolite receptor